Compound: Flaccidin B
KEGG compound C08943

Properties:
* Formula: C41H64O12
* Exact mass: 748.4398
* Mol weight: 748.94

Classification:
* Phytochemical compounds > Terpenoids > Triterpenoids (C30) > Oleananes

Cross-references:
* CAS: 117585-05-4
* PubChem: 11135
* KNApSAcK: C00003517 C00024135
* NIKKAJI: J2.767.456I
